MST 312
Homo sapiens, Comparative Toxicogenomics Database, MeSH C470197

MST 312 results in increased expression of protein modified form:
- H2AX (PMID 26022559)

Effects on cell and tissue processes:
- MST 312 results in increased negative regulation of G2/M transition of mitotic cell cycle, in Mammary Glands, Human, Cell Line, Tumor (PMID 26022559)
- MST 312 results in increased negative regulation of telomerase activity, in Mammary Glands, Human, Cell Line, Tumor (PMID 26022559)
- MST 312 results in increased negative regulation of telomere maintenance, in Mammary Glands, Human, Cell Line, Tumor, Telomere (PMID 26022559)
- MST 312 promotes the reaction [N-(oxo-5,6-dihydrophenanthridin-2-yl)-N,N-dimethylacetamide hydrochloride results in increased positive regulation of cell death], in Mammary Glands, Human, Cell Line, Tumor (PMID 26022559)
- MST 312 results in increased positive regulation of cell death, in Mammary Glands, Human, Cell Line, Tumor (PMID 26022559)
